MCMBP: innate immunity interactions
Curated in InnateDB. Organism: Homo sapiens.

- Complex of 9 interactors (physical association). anti bait coimmunoprecipitation, epithelial cell, cervical cancer cell line, PMID 24299456
- MCMBP interacts with MCM6 (physical association). anti bait coimmunoprecipitation, PMID 22540012; anti bait coimmunoprecipitation, PMID 24299456; affinity chromatography technology, PMID 24190967; affinity chromatography technology, PMID 25036637; pull down, PMID 24299456
- MCMBP interacts with MCM7 (physical association). anti bait coimmunoprecipitation, PMID 22540012; anti bait coimmunoprecipitation, PMID 24299456; affinity chromatography technology, PMID 25036637; pull down, PMID 24299456